Comparing ECM-receptor interaction pathway for (a) DA and (b) non-DA neurons based on DEGs and DEmiR
Comparison between dopaminergic and non-dopaminergic neurons in the VTA following chronic nicotine exposure during pregnancy. Renee F. Keller, et al. Sci Rep. 2019;9:445. PMC6345743, F5

Comparing ECM-receptor interaction pathway for (a) DA and (b) non-DA neurons based on DEGs and DEmiR. (a) For the DA neuron, the ECM-receptor interaction pathway was altered by DEGs (p < 0.05) and DEmiRs (p ≪ 0.001) with three possible miRNA regulatory points. (b) For the non-DA neuron, the pathway was similarly significant for DEGs (p < 0.05) and DEmiRs (p ≪ 0.001) with one miRNA targeting many genes. Purple nodes are significant DEmiRs, blue nodes are significant DEGs, and yellow nodes are non-significantly regulated genes.

Candidate Homo sapiens genes, from OCR of the figure and alias matching: IGAT, FAS, COL1A1, COL9A1, CHAD, ITGB1, SI, SPP1, THBS1, THBS3, CA7, SV2B, CA6, AGRN, COMP, TH, GAL, CA1, LAMB1, RELA, LAMA3, LAMC2
